Pathway figure: Mechanism of TRA/GO action
Paper: Elimination of Osteosarcoma by Necroptosis with Graphene Oxide-Associated Anti-HER2 Antibodies. Hongmei Xiao, et al. Int J Mol Sci. 2019 Sep;20(18):4360. PMC6770144, Figure 2
Possible Homo sapiens genes, matched automatically to the figure's text: TRA, TRAF2, TRADD, 108348016, FADD, MLKL, TRAF5

Caption: Mechanism of TRA/GO action. (A) TRA/GO induces ROS production. ROS disrupts mitochondrial integrity, releasing SMAC/DIBLO into cytosol. Binding of SAMC to cIAPs prevent RIP1 ubiquitylation, allowing formation of death complex ripoptosome. (B) Binding of TRA/GO to HER2 causes HER2 homodimerization, eliciting HER2 signaling; this activates NF-kB through the canonic pathway, augmenting TNFα production. TNFα singling through TNFR1 promotes degradation of cIAPs. (C) HER2 signaling also activates MAPK pathway, resulting in activation RSK2 that phosphorylate caspase 8 at Thr263 site to induce caspase ubiquitination and proteosomal degradation. Degradation of caspase 8 leads to formation of necroptosome executing necroptosis. (D) ROS also contributes to MAPK activation.
